iE2348C_1286: Valine, Leucine, and Isoleucine Metabolism
Organism: Escherichia coli O127:H6 str. E2348/69
16 reactions and 15 genes.

1. Dihydroxy-acid dehydratase (2,3-dihydroxy-3-methylbutanoate), EC 4.2.1.9
   (R)-2,3-Dihydroxy-3-methylbutanoate => 3-Methyl-2-oxobutanoate + H2O  (cytosol)
   Genes: E2348C_RS21850

2. 2-isopropylmalate synthase, EC 2.3.3.13
   3-Methyl-2-oxobutanoate + Acetyl-CoA + H2O => 3-Carboxy-3-hydroxy-4-methylpentanoate + CoA + H+  (cytosol)
   Genes: E2348C_RS00410

3. 2-isopropylmalate hydratase, EC 4.2.1.33
   2-Isopropylmaleate + H2O <=> 3-Carboxy-3-hydroxy-4-methylpentanoate  (cytosol)
   Genes: E2348C_RS00395 and E2348C_RS00400

4. Valine transaminase, EC 2.6.1.42, 2.6.1.6
   2-Oxoglutarate + L-Valine <=> 3-Methyl-2-oxobutanoate + L-Glutamate  (cytosol)
   Genes: E2348C_RS21845

5. Valine-pyruvate aminotransferase, EC 2.6.1.66
   3-Methyl-2-oxobutanoate + L-Alanine <=> Pyruvate + L-Valine  (cytosol)
   Genes: E2348C_RS20525

6. Acetolactate synthase, EC 2.2.1.6
   H+ + 2 Pyruvate => (S)-2-Acetolactate + CO2  (cytosol)
   Genes: (E2348C_RS21355 and E2348C_RS21360) or (E2348C_RS00425 and E2348C_RS00430)

7. Ketol-acid reductoisomerase (2,3-dihydroxy-3-methylbutanoate), EC 1.1.1.86, 1.1.1.383
   (R)-2,3-Dihydroxy-3-methylbutanoate + NADP+ <=> (S)-2-Acetolactate + H+ + NADPH  (cytosol)
   Genes: E2348C_RS21865

8. 2-aceto-2-hydroxybutanoate synthase, EC 2.2.1.6
   2-Oxobutanoate + H+ + Pyruvate => (S)-2-Aceto-2-hydroxybutanoate + CO2  (cytosol)
   Genes: (E2348C_RS21355 and E2348C_RS21360) or (E2348C_RS00425 and E2348C_RS00430)

9. Ketol-acid reductoisomerase (2-Acetolactate), EC 1.1.1.86
   (S)-2-Aceto-2-hydroxybutanoate + H+ + NADPH <=> (R)-2,3-Dihydroxy-3-methylpentanoate + NADP+  (cytosol)
   Genes: E2348C_RS21865

10. Dihydroxy-acid dehydratase (2,3-dihydroxy-3-methylpentanoate), EC 4.2.1.9
   (R)-2,3-Dihydroxy-3-methylpentanoate => (S)-3-Methyl-2-oxopentanoate + H2O  (cytosol)
   Genes: E2348C_RS21850

11. Isoleucine transaminase, EC 2.6.1.42
   2-Oxoglutarate + L-Isoleucine <=> (S)-3-Methyl-2-oxopentanoate + L-Glutamate  (cytosol)
   Genes: E2348C_RS21845

12. Leucine transaminase (irreversible), EC 2.6.1.42, 2.6.1.6, 2.6.1.67
   4-Methyl-2-oxopentanoate + L-Glutamate => 2-Oxoglutarate + L-Leucine  (cytosol)
   Genes: E2348C_RS21845 or E2348C_RS23525

13. 3-isopropylmalate dehydrogenase, EC 1.1.1.85
   3-Carboxy-2-hydroxy-4-methylpentanoate + NAD+ => 3-Carboxy-4-methyl-2-oxopentanoate + H+ + NADH  (cytosol)
   Genes: E2348C_RS00405

14. 2-Oxo-4-methyl-3-carboxypentanoate decarboxylation, EC 1.1.1.85
   3-Carboxy-4-methyl-2-oxopentanoate + H+ => 4-Methyl-2-oxopentanoate + CO2  (cytosol)
   Genes: none (spontaneous)

15. 3-isopropylmalate dehydratase, EC 4.2.1.33
   3-Carboxy-2-hydroxy-4-methylpentanoate <=> 2-Isopropylmaleate + H2O  (cytosol)
   Genes: E2348C_RS00395 and E2348C_RS00400

16. L-threonine deaminase, EC 4.3.1.19
   L-Threonine => 2-Oxobutanoate + Ammonium  (cytosol)
   Genes: E2348C_RS18285 or E2348C_RS21855

Genes: E2348C_RS21355, E2348C_RS21360, E2348C_RS00425, E2348C_RS00430, E2348C_RS21850, E2348C_RS21865, E2348C_RS21845, E2348C_RS23525, E2348C_RS00405, E2348C_RS00395, E2348C_RS00400, E2348C_RS00410, E2348C_RS18285, E2348C_RS21855, E2348C_RS20525